Organism: Escherichia coli K-12 MG1655
General function: transmembrane transport

Gene Ontology:
Function: anion transport; integral component of membrane; plasma membrane; transmembrane transport; transmembrane transporter activity

Protein: Inner membrane protein YihN (yihN, b3874, UniProt P32135)